Caption: a, schematic of the trafficking pathway for PMEL from its site of synthesis in the endoplasmic reticulum (ER) through the Golgi and trans Golgi network (TGN) and the plasma membrane, ultimately to stage I and II melanosomes. Red arrows depict trafficking steps, and PMEL domains are colored as in . The predominant processed PMEL isoform is indicated within each organelle. The blue arrow indicated PMEL CTF trafficking to lysosomes. Also shown are the clathrin-associated adaptors AP-2 – which facilitates PMEL endocytosis from the plasma membrane – and AP-1 and AP-3 – which associate with separate domains of early endosomes/ stage I melanosomes. Tyrosinase and Tyrp1 are delivered to maturing stage III and IV melanosomes via transport carriers that emerge from these domains. b, enlarged schematic of stage I melanosomes emphasizing processing of PMEL by S2P and subsequent ESCRT-independent sorting of (i) PMEL-Mα to ILVs, from which fibrils emanate, and (ii) CTF to an ESCRT- and γ-secretase dependent degradation pathway in lysosomes.
Paper: PMEL: A PIGMENT CELL-SPECIFIC MODEL FOR FUNCTIONAL AMYLOID FORMATION. Brenda Watt, et al. Pigment Cell Melanoma Res. ;26(3):300-315. PMC3633693, F5
Pathway figure: PMEL: A PIGMENT CELL-SPECIFIC MODEL FOR FUNCTIONAL AMYLOID FORMATION
